Regulon: GCR2 regulon (part 3 of 5)
Species: Saccharomyces cerevisiae S288c
Database: YEASTRACT+
Systematic name: YNL199C
Product: Gcr2p
Targets: 5681 genes: 173 with DNA binding evidence, 5659 with expression evidence, 151 with both
Sign: positive means that the factor raises the gene's expression

NIP7, PGC1, TPK2, AFT2, YIG1, CSM4, RPL7B, OXR1, PRM3, POS5, RTC6, PPQ1, TRE1, SPT14, OYE3, DAP1, REV3, SVS1, PET20, PEP4, RAD53, RRD2, ATG5, PPT2, POC4,
RPL33A, FRK1, MKK2, ISU1, RPL5, HHO1, SPC29, RNY1, VPS30, IDI1, HOS3, PEX25, GDE1, DPC25, INA17, RPS6A, RLM1, YPL088W, BRO1, RPS9A, RPL21B, GPI2, YPL071C, MUK1, YPL068C,
HTC1, RGL1, CWC27, GRX5, LEE1, KTR6, OAZ1, ARL3, MNN9, SGF11, MRX11, EGD1, PMA2, YFS1, SRL4, RMI1, SWI1, SNF8, HAT1, CIT3, PDH1, HAL1, ICL2, YPR015C, RLF2,
ATP20, GLN1, ERV2, RPL43A, THP3, MCM16, MSF1, ATG11, JID1, FCY1, YPR063C, SPE3, OPY2, YPR078C, TEF1, ASA1, ASR1, RDS3, YPR099C, SNT309, RPL11A, MRI1, THI22, YPR127W, ANT1,
SCD6, NAT3, RPS23B, MSS18, KAR3, YPR148C, PIN3, CUR1, KRE6, TIF3, RHO1, MET16, JIP5, AOS1, SMX3, PZF1, MLC2, HPA2, YPR195C, YPR196W, SGE1, ARR1, ARR2, ARR3, HED1,
SNR84, COX3, GDH3, ECM1, FLC2, BOL3, BOL1, CYC3, CDC19, YAL037W, POP5, SNC1, CYS3, SPO7, EFB1, SEN34, PAU7, UIP3, FLO1, YAR066W, YAR068W, PHO11, MIX23, ECM21, RPL32,
MRP21, AVT5, RPL23A, ATG8, RPS8A, KTI11, PRS4, UBP13, SKT5, YEL1, CMC2, IAI11, YBL055C, TOD6, MOH1, RRT1, FUI1, PRE7, MRPL16, STU1, YBL029W, YBL028C, RPL19B, LSM2, RRN10,
POP8, ALK2, HTA2, HTB2, ECM15, GPI18, RCR1, DSF2, FLR1, HHF1, HHT1, YBR013C, GAL7, GAL10, POA1, CHS3, HMT1, CSG2, ZTA1, FMP23, RPS11B, REG2, TSC3, TRM7, CNM1,
BAP2, ALG14, YBR071W, RDH54, ECM8, SLM4, ECM33, RPL19A, AAC3, YBR085C-A, POL30, SRS2, DPB11, SIP4, IML2, PSF2, BNA3, YHC3, BIT61, LOH1, IRC18, ECM19, NFT1, YKR104W, YCL012C,
YCR024C-B, EGO2, YCR095W-A, YDR003W-A, YDR524C-B, YER160C, YGR161C-D, YFL041W-A, YGL007C-A, MIN10, YGL188C-A, SOE1, YGR038C-B, LSO2, YGR240C-A, YHR050W-A, NBL1, DPI8, MCO6, YKL068W-A, YLR035C-A, HSK3, DPA10, YLR342W-A, YLR361C-A,
YLR406C-A, ERI1, YMR175W-A, MIN3, YMR315W-A, SNR18, KSH1, YOL166W-A, MIP6, MCO10, YOR142W-B, YOR381W-A, COA2, YPL119C-A, YAL063C-A, MNC1, SNR24, SNR31, SNR41, SNR46, SNR51, SNR55, SNR59, SNR61, SNR67,
SNR68, SNR70, SUS1, YBR012W-B, YDR210C-D, YGR174W-A, YHR214C-B, YOR034C-A, YNCG0023C, YNCJ0002C, YNCM0007C, YNCG0003C, YNCM0025C, YNCP0010W, YNCL0034W, YNCB0012W, YNCK0003W, YNCN0003W, YNCE0014W, YNCK0006C, YNCH0004C, YNCH0015W, YNCG0002C, YNCD0007C, RNA170,
MIN6, WIP1, MIN7, YCL048W-A, CMI8, YEL009C-A, YER145C-A, YLR146W-A, YPR145C-A, YPR170W-B, YHR054C-B, YHR052C-B

RNA-seq analysis - WT vs TF Deletion (indirect evidence; Shin 2021, PMID 33842449). Strain SR7. Condition: Cells were cultivated at 30°C in deWned yeast media (Difco) with thiamine (1 uM) and supplemented with amino acids and ethanol (3%) or glucose (2%) as carbon sources. Genes negatively regulated (2007):
YAL065C, TDA8, YAL064W, FLO9, NHP6B, YBR090C, TIM12, PHO3, PBY1, YMC2, SND3, CMD1, YSA1, TEF2, CBP6, GRS1, VMA2, YBR137W, IRA1, BMT2, MAK5, SUP45, ADH5, RPB5, CNS1,
AMN1, TOS1, YSY6, SEC66, UMP1, EHT1, RPS6B, GDT1, RPS9B, RPL21A, AIM4, PGI1, DER1, MCM7, KTR3, DUR12, YBR209W, PYC2, YBR220C, PDB1, DAD3, AAG1, YBR242W, ISW1, ENP1,
HIS7, ARO4, TRS20, RCF3, TAE1, SHM1, TSC10, REI1, MRPL37, RIF1, SSH1, HMLALPHA1, KRR1, FYV5, MIC10, PEX34, KAR4, SPB1, APA1, KTA1, PDI1, GID7, SRO9, HIS4, BIK1,
FRM2, AGP1, KCC4, YCL021W-A, LEU2, BUD3, GBP2, ILV6, YCL002C, RER1, YCL001W-A, CDC10, MRPL32, RVS161, PGK1, CTO1, SRD1, MAK31, HSP30, YCR022C, PMP1, RIM1, RPS14A, ELO2, MATALPHA1,
YCR041W, IMG1, BUD23, ACL1, THR4, PWP2, YIH1, TAH1, BUD31, IMG2, RSA4, CSM1, YCR087C-A, YCR090C, CDC39, GIT1, AAD3, YDL241W, PHO13, SSB1, HO, DTD1, NOP6, NHP2, TRM8,
GGC1, ARF1, RPL35A, VMA1, RPL41A, INH1, PCL9, DLD2, GLT1, NRP1, FAP7, CDC36, MSH5, SAS10, RPC53, NOP14, COP1, CCT4, RPO21, ARF2, RPL35B, RPL41B, RPP1B, YDL129W, CDC48,
HNT1, EXP1, YFH1, CYK3, TRM3, RRP42, QRI7, GET3, BUG1, PMT1, SRP14, YDL086W, YDL085C-A, SUB2, RPS16B, RPL13A, RPP1A, THI3, RPL31A, BDF2, COX9, IDP1, SYO1, RPS29B, TSR1,
USO1, PSA1, PBP4, SLC1, LHP1, KNH1, STP4, SIR2, NAT1, PRM7, BSC1, PUS9, SLM3, DBP10, NOP1, YDL012C, APC11, RPT2, ATP16, YRB1, TRP1, RPL4B, DAD1, DAS2, FAL1,
SES1, RPS11A, NSI1, MRH1, ARO3, KRS1, HEM13, RPC11, TPI1, PST1, MAK21, RPS13, RTR2, OCA6, DOS2, PAA1, TFB5, RRP8, SSS1, RRP1, RLI1, UBC13, GRX3, ARX1, ARP10,
ALT2, TRM1, ARO1, MTC5, MRX16, RUB1, MTQ2, MKC7, KGD2, RPA14, YDR157W, HOM2, ACL4, SEC1, TRM82, TAF10, SEC7, SUP35, HMO1, UBC1, PLP1, CCT6, RVB1, GCD6, TCP1,
UPC2, ADK1, RTN1, LYS4, AMD2, TRS23, BTT1, HSP78, SWM1, CIA1, YDR274C, PMP3, SRP101, MHR1, SUR2, ATP5, BFR2, PRO1, RSC3, CPR5, SRB7, SSF2, RAD34, YFT2, ASP1,
MRPL35, TIM11, UTP4, SKP1, MRPS28, FCF1, YDR341C, YDR344C, HXT3, SVF1, PAL1, YPS7, YPQ2, TRR1, CNL1, EAF1, BCP1, ESC2, SEM1, ESF1, KEI1, VPS74, BCS1, ATP17, LSM6,
RPP2B, ATO3, EFT2, UBA2, RPT3, SXM1, NCB2, UTP5, HPT1, URH1, ADE8, STE14, DFM1, RRP17, YDR415C, RPL12B, HKR1, DYN2, BNA7, TIF35, NPL3, YDR444W, RPS17B, UTP6, RPS18A,
YHP1, GUK1, TOM1, RMT2, SDC1, RPL27B, TRS31, YDR476C, SNM1, CWC21, RIB3, IZH1, MZM1, PUF6, ITR1, RPL37B, SMT3, SDH7, YDR514C, FPR2, SPS1, YRF1-1, YEL077C, YEL073C, HPA3,
SOM1, PCM1, POL5, RPL12A, GLY1, IES6, UTR2, RAD23, UTR5, MTC7, SPF1, BUD16, VMA3, SNU13, URA3, TIM9, PMP2, GTT3, GCN4, GIM4, WBP1, IRC22, MNN1, NOP16, PMI40,
FMP52, NUG1, TMA20, NTF2, YER010C, BUD25, SPC25, SBH2, PRO3, GCD11, CHO1, SMB1, CHZ1, YPT31, YER034W, ARB1, SAH1, ERG28, CAJ1, TPA1, HOM3, HIS1, FCY2, RPL34A, HMF1,
FCY21, CEM1, ARG56, TDA2, RPS24A, YOS1, SER3, UTP7, GET2, ILV1, SBH1, DOT6, PTC2, PUP3, PRS2, UBC6, RPS8B, RTT105, KAP123, LSM4, RPL23B, SCS2, NSA2, LCP5, RPS26B,
PMD1, YER137C, LSM5, YER152C, OXA1, BEM2, MYG1, BUR6, CHD1, PAB1, DNF1, RAD3, BRR2, BMH1, YER187W, YRF1-2, DDI3, SNZ3, DAK2, SEC53, OTU1, ACT1, YPT1, TUB2, RPL22B,
HAC1, CAF16, FRS2, LPD1, SMX2, WWM1, SEC4, VTC2, SPB4, DEG1, LOC1, RPN11, GCN20, AIP5, YFR018C, HIS2, SMC2, RPL2A, RRT5, RPL29, RSC8, DUG1, BNA6, YFR054C, MNT2,
FZF1, GUS1, RTF1, MTO1, ADE57, EMC4, OST5, MTC3, VRG4, NIF3, BOL2, YPT32, YGL204C, ARO8, EMP24, GCN1, COX13, RPS26A, COX4, XRN1, ROK1, SUA5, PMR1, ARO2, RPL9A,
MRF1, SEC27, RPL1B, SNT2, SCS3, RPS2, PRP43, CDC20, NSA1, YGL108C, MLC1, ARC1, RPL28, SEH1, LSG1, SRM1, TOS8, NUP145, MF(ALPHA)2, YGL088W, MMS2, LCL3, KXD1, DBP3, HNM1,
RPL7A, RPB9, MNP1, PUS2, OLE1, RPT6, ALG13, HEM2, HOP2, RPL24A, RPL30, CGR1, SCW11, TRP5, ALK1, GET1, CKB1, KAP122, ERG4, SCL1, PMA1, ERG26, EFM5, TFG2, ECT1,
MSB2, YGR017W, YGR018C, VMA7, RPS25A, ERV1, POP6, RPL26B, ACB1, BUD9, SCM4, ERG25, ADE6, SPT4, MRPL25, PAC10, SLX9, TOM20, RPL11B, VAS1, RRP46, TPC1, ASK10, NOP7, VMA21,
VOA1, RPS23A, PPT1, ASN2, UTP8, PRE9, TPO2, ENP2, RPL24B, PTI1, MTR3, NSR1, TIF4631, GTR2, PUS6, YIP1, RBG2, ERG1, ATF2, TIM13, TYS1, HGH1, CRH1, HIP1, TDH3,
PDX1, ELP2, PCT1, YCH1, ADE3, CIR1, SER2, SLI1, RPS0A, RSM27, CCH1, TOS2, YHB1, PFK1, SDA1, PUP2, ENO1, BUD32, MES1, FOL2, EFG1, YGR273C, RTT102, RNH70, SCW4,
PXR1, BGL2, UPA1, ZUO1, YRF1-3, YHL050C, EFM1, SBP1, RPL8A, SNF6, DUR3, RPS20, PRS3, STE20, SHU1, YHL005C, LAG1, RPL14B, QCR10, TCD1, GPA1, TIM10, ERG11, RPL27A, ARD1,
DED81, YHR020W, RPS27B, MAS2, THR1, VMA16, VMA10, BCD1, SRB2, NCP1, INM1, FSH1, COX6, CIC1, CPR2, FYV4, VMA22, RPP1, PAN5, SSZ1, RRP3, SSF1, HTD2, DYS1, RRP4,
TRM5, ERG7, NOP10, PTC7, LRP1, STE12, IPI1, RPF1, GAR1, AHT1, TRA1, GEP4, KIC1, CDC12, TOM71, LSM12, NDT80, FUR1, NSG1, RPL42B, CRP1, MRPL6, IMP3, SPO12, MPC2,
PRP8, DBP8, NMD3, ENO2, CTR2, OYE2, GND1, SSP1, KOG1, CTF8, EGD2, UTP9, RIX1, RPN10, RPS4B, BAT1, FLO5, IMD2, YHR219W, AIM20, UBP7, MCM10, RPL40A, PAN6, CCT2,
FLX1, RPL16A, RRT14, STH1, QDR2, QDR1, NUP159, POR2, HOS4, HPM1, DPH1, BMT5, LYS12, UTP25, AIR1, THS1, SEC28, SPO22, RPS24B, FIS1, EFM4, RPL34B, CBR1, GVP36, APQ12,
TED1, PRM2, EMC5, YKE4, RPB3, FAF1, RPL2B, SNL1, MNT3, PDR11, URM1, BET1, PAN1, SQT1, MRS1, SEC11, MND2, YVH1, NRE1, YJL218W, REE1, IMA5, NUC1, LAA1, PRP21,
ACO2, UBP12, RPS14B, RPS22A, RPL39, PFD1, RPL17B, ASG7, ERG20, HAL5, HSP150, CIS3, FAR1, SNA3, RPA34, SFH5, TIM17, TIF2, RPS21B, MRS3, URA2, TRK1, GCD14, LSM1, MTC1,
ALB1, RPE1, CCT7, UTP10, PAM16, CHS6, SAP185, PHS1, APS3, CCT3, NOP9, CCT8, MPP10, SAG1, SUI2, TDH2, SPC1, TMA22, ILV3, ESS1, RBH2, CPR7, PET191, URB2, NUP85,
SSC1, CYC1, UTR1, OSM1, CDC8, MNN14, RPA12, CCT5, TOR1, YAE1, RFC2, HAM1, LIA1, NPA3, OPI3, MOG1, HOC1, CDC11, MIR1, AIM24, TMH11, STE18, EMC2, BIR1, BUD4,
RPL43B, SFC1, JJJ3, URA8, ADO1, ABM1, CPA2, NNF1, TDA4, ILM1, ATP2, IBA57, RPS5, YJR124C, RSF2, EFM3, NMD5, XPT1, MCM22, TIM8, HOM6, HIR3, IPA1, PMT4, MGM101,
RPS4A, HMS2, URA1, OXP1, SAC1, TRP3, EMC3, LOS1, TOR2, PEX1, YKT6, ACP1, DPH2, ASH1, SPE1, LOT5, FAS1, PRS1, RPL17A, STE3, SNU114, EBP2, MRPL38, TPK3, PIR1,
ELF1, RCN1, RPS27A, SRP102, RPT1, RPC25, LTV1, MRPL31, CMC1, PMU1, SRP21, VPH2, KTI12, UTP11, CWP2, MDH1, HOT13, RRP14, TEF4, VMA5, DHR2, OSI1, YKL069W, MNR2, FBA1,
TMA19, DEF1, MDM35, SFK1, CSE4, YKL033W-A, MAE1, TCD2, URA6, CDC16, MAK11, RAM2, MFI2, HCS1, ATP7, URB1, MRT4, SFT1, RPL14A, MRP17, DID4, PRY2, YKR018C, RQT4, RPC37,
GCN3, SPO14, YKR041W, UTH1, SHB17, UIP5, NAP1, YSR3, DYN1, TRM2, RPS21A, TIF1, PAM17, AIM29, MTD1, RPF2, HBS1, MRPL20, TVP38, SRP40, RPL40B, YLL067C, YLL066C, COF1, YBT1,
RPL8B, ATG10, RIX7, TPO1, SSA2, HIF1, COX19, DPS1, EMC6, COX17, DRS1, NOC3, CMS1, PAM18, RLP24, MEU1, IRC25, SDO1, RPL15A, COX12, AFB1, TRX1, PDC1, RPS0B, EMA19,
FCF2, ERG3, SHM2, REX2, FRS1, RPL22A, SND2, SPC3, FYV7, RFU1, BUD20, RPL10, FMP25, EMP70, SMC4, CSF1, MIM2, ERG27, SEN2, REA1, CCW12, HOG1, YLR126C, DIP2, ZRT2,
CKI1, DPH6, RMP1, SPE4, SMD3, STM1, ACS2, ASP3-1, YLR156W, ASP3-2, ASP3-3, YLR159W, ASP3-4, YLR161W, RPS31, UPS2, APS1, DPH5, CBF5, YLR179C, RPL37A, EMG1, SKG3, HCR1, NCW2,
NMT1, PWP1, NOP56, PBA1, YKE2, QRI5, PNP1, RSA3, UTP13, CDC42, BNA5, YLR236C, THI7, ARV1, GPN3, MAP1, YEF3, CQD2, YLR257W, VPS63, YPT6, TMA7, RPS28B, SEC22, CMG1,
DBP9, YLR278C, RSO55, NNT1, YLR287C, RPS30A, SEC72, GSP1, ATP14, HRI1, STT4, UBC12, SFH1, RPL38, RPS25B, NUP2, SGD1, RPP0, SPO77, FKS1, GAS2, RPL26A, KAP95, DIC1, ORM2,
NIT3, TAL1, ILV5, ADE13, YLR363W-A, RPS22B, ELO3, FBP1, CSR1, IKI3, RPS29A, CCW14, COX8, AFG2, DUS3, RPL31B, UTP21, CTR3, BER1, INA1, PUN1, CDC73, YLR419W, URA4, CRN1,
SEN1, IMD3, TSR2, LSM3, RPS1A, VMA6, RPL6B, FPR4, LEU3, YRF1-4, YRF1-5, YML133C, ERO1, ERG13, PGA3, COQ5, YML108W, URA5, SEC65, CUE4, TAF13, YML096W, GIM5, UTP14, TUB1,
ATP18, CFF1, CPR3, HMG1, FPR3, RPL6A, ERV41, RPS1B, IMD4, SPC2, SUR7, CGI121, RPS18B, RPS17A, APT1, TRM9, ERV25, SPT5, ERG6, CDC5, PLB2, YMR007W, CLU1, BUD22, ERG5,
SOK2, FMS1, CSI1, TAP42, ERB1, BUB2, SEN15, IRC21, SDD2, SEC14, ADH3, YTA12, UTP15, SNO1, SNZ1, YMR099C, ILV2, MED11, ASC1, ADE17, RPL15B, PKR1, STO1, ECM16, DPI35,
RRB1, GAT2, CIN4, RPL13B, RPS16A, TIF34, RIM13, MRPS8, CEP3, HSC82, RPL36A, ERG2, ERG12, DML1, GAS3, GUA1, FSH2, MRPL44, RRP5, RPS10B, TRI1, RNH1, RNA1, TAF9, DFG5,
RNT1, YHM2, RPL20A, ZRC1, COA6, FAA4, YMR254C, COX7, TRM732, TIF11, CUE1, PPA2, TMA23, DSK2, MRPL33, ABZ2, HAS1, GOT1, LIP1, ADE4, ATM1, ADH2, SCW10, GAS1, PSE1,
NIP1, UPA2, ELP6, PRE5, DIA1, YMR316C-A, YMR317W, ADH6, FET4, YMR321C, YRF1-6, DDI2, RPD3, EGT2, FIG4, PHA2, KRI1, RPS19B, RPL18B, PUS4, CUS2, HCH1, ERG24, LYP1, PIK1,
POL2, ATX1, FOL1, GIS2, NRD1, MPA43, RPA49, CRS1, VPS75, SUI1, YNL234W, CSL4, JJJ1, SSU72, ADE12, SSB2, RIO2, YNL190W, KAR1, UBP10, IPI3, PBR1, RHO5, RPS3, NOP13,
PSD1, FMP41, RIA1, RPL42A, YGP1, GIM3, RPC31, PGA2, ALF1, LSM7, AAH1, YNL140C, THO2, EAF7, FPR1, KRE33, NRK1, NAF1, NMA111, MRP35, NCS2, RPC19, DBP2, CYB5, NOP15,
YNL108C, OCA1, RPS7B, NST1, TCB2, SNN1, SWS2, TPM1, IMP4, MSK1, LAT1, RPL16B, RPL9B, SUN4, YDJ1, GCD10, NOP2, ARP5, YNL058C, OCA2, POR1, COX5A, YIP3, YNL040W, IDH1,
NCE103, BCL1, KTR5, SAM50, EFM6, RCM1, HDA1, PUB1, SPO1, PYP1, ASI3, HRB1, RLP7, DOM34, RPC34, NRM1, CSE2, SMM1, ACC1, TIM23, RCF2, ARE2, MPP6, SSK2, HUB1,
MRPS12, COQ2, MVD1, TRM112, LYS9, BRE5, NOG2, ESF2, HOL1, YNR064C, YNR066C, DSE4, COS10, FRE7, PSF3, NOP8, RRP40, CDC33, RPL25, MDH2, TRM13, TRM11, SMF1, RPS19A, RPL18A,
PTH4, MDY2, ZEO1, INO4, NDJ1, ITR2, IZH4, SDD3, WRS1, TRM10, YPQ1, ADH1, IRA2, ATP19, BRX1, YOL075C, NBA1, MET22, PRS5, GPD2, ARG1, NOP12, RPS15, RPP2A, MDM38,
TSR4, YOL014W, RCL1, COQ10, RPB11, IZH2, RRP6, ALG6, UTP23, TSR3, SGT2, TIR4, SFM1, CIN5, YOR029W, TOM6, DBP5, STD1, RAT1, ETT1, NOB1, SLD7, CKA2, RPL3, VAM10,
WHI5, TMA46, RKI1, RPS7A, RAS1, OST2, LEU9, YOR111W, RPO31, RTC5, RIO1, LEO1, YOR131C, EFT1, BAG7, SFL1, THI80, PNO1, PUP1, SME1, DDP1, SEY1, RPS28A, MED4, HEM15,
RPS30B, SER1, MSB1, ULS1, MRM1, HIS3, NOC2, RET1, NPT1, RPB10, STE4, RPB8, MGE1, RPL33B, DFR1, HES1, ABP140, MET7, PUS7, TUM1, TMA16, NAT5, SEC63, CDC31, HNT3,
RPT4, GCD1, RBL2, YOR268C, FSF1, YTM1, MOD5, CAF20, HEM4, PLP2, RDL2, RRP36, RPS10A, RRS1, YOR296W, TIM18, RAX1, CPA1, RRG7, SNU66, NOP58, RPL20B, SFG1, GNT1, PRO2,
MYO2, VMA4, ALA1, RPA43, RPA190, YOR342C, TYE7, REV1, PRT1, PRE10, RPS12, MRS6, GDH1, YRF1-7, SAM4, ATP15, DIM1, KEL3, FUM1, YAH1, RPL36B, RBD2, YPL245W, HUT1, SRP68,
YAR1, SUI3, RVB2, VMA11, NSL1, SSO1, FAS2, NEW1, RPL1A, SAR1, BMS1, PUS1, NIP7, SRP72, TYW1, RPL7B, NAB3, MF(ALPHA)1, RTT10, CBC2, SPT14, DAP1, SET6, CDC60, AIM44,
TGS1, NOP53, POC4, RPL33A, RPL5, SPO19, NAN1, IDI1, SSE1, INA17, MGR2, SEC62, NOG1, SSU1, RPS6A, ELP3, SEC16, SEN54, RPS9A, RPL21B, ATP4, HTC1, TIM50, CAM1, ELC1,
NOP4, EGD1, YFS1, SVL3, PHO85, ERG10, SMA1, SKS1, RMI1, ECM23, CIP1, MRPS16, RRP12, RET3, RQC2, AIM45, HAA1, SUT2, RPA135, MRX21, TIF6, ATP20, HTS1, GLN1, VMA13,
ERV2, TIF5, RPL43A, MAK3, NHP6A, YPR053C, YMC1, FCY1, YPR063C, YPR064W, SPE3, LTP1, TKL1, TEF1, DIB1, SRP54, ASR1, MRPL51, RPL11A, PRE2, RPC40, MRD1, PIS1, ALE2, RRG8,
HOB2, MRI1, CLB2, CTR1, RPS23B, MEP3, RRP15, NOC4, YPR147C, TPO3, TIF3, RHO1, MRP2, JIP5, YPR172W, VPS4, SMX3, DPM1, RPO26, RPC82, OPT2, YPR195C, COX1, AI1, AI2,
AI3, AI4, AI5_ALPHA, SNR81, SNR82, SNR83, SNR84, SNR86, OLI1, BDH1, ECM1, CNE1, BOL3, BOL1, GCV3, ERV46, CYC3, CDC19, RBG1, FUN12, POP5, MAK16, PMT2, FUN26, ATS1,
FUN14, ERP2, EFB1, ERP1, ADE1, PRM9, MST28, FLO1, YBL113C, MIX23, ATP1, BNA4, RPL32, SCS22, MAP2, TEL1, RPL23A, ALG3, ILS1, RPS8A, PRS4, SEF1, CMC2, IAI11, PTH2,
PTC3, YBL055C, TOD6, SAS3, COR1, PRE7, URA7, APL3, HEK2, YBL029C-A, YBL029W, YBL028C, RPL19B, LSM2, NCL1, MCM2, POP8, PEP1, FUS3, SCT1, LDB7, UTP20, HTA2, RER2, IPP1,
POA1, OLA1, CDS1, RPL4A, YBR032W, HMT1, ATP3, RPS11B, PRP6, TSC3, TRM7, NRG2, TIP1, TAT1, ECM33, RPG1, UBC4, MIS1, RPL19A, GWT1, ARP4, SCP160, PRY3, NET1, UTP18,
YJL068C, DLS1, MRPL8, NUP82, LOG1, TIM54, MTR4, IRC18, TAD2, KAR2, HCA4, MAD2, ECM19, YPR204W, YAR009C, YBR200W-A, YBR219C, COQ21, YCL019W, YCR024C-B, YDR034C-D, MHF2, YBL005W-B, PCC1, SNR19,
RDN18-2, RDN25-2, YDR034C-C, YDR098C-B, YDR098C-A, SNR17B, YDR210C-C, YDR261C-C, YDR316W-B, YDR316W-A, YDR365W-B, YDR365W-A, LYS20, YDR524C-B, YER160C, IMP21, YER138C, ITS2-1, YER137C-A, YER159C-A, YFL002W-A, YGR161C-D, SNR17A, YGR027W-B, YGR038C-A,
YGL188C-A, YGR038C-B, SNR190, YAR010C, TLC1, YGR027W-A, YGR161C-C, SNR11, RDN5-6, YHR086W-A, RDN58-2, YHR175W-A, CMI7, YJR027W, YJR028W, MCO6, YJR026W, LLP1, YLR157C-B, YKL183C-A, SNR14, RDN37-2, LYS21, YLR035C-A, TAR1,
HSK3, YLR154C-H, YLR154C-G, YLR157C-A, YLR227W-B, YLR227W-A, YLR256W-A, SNR189, NME1, YLR342W-A, YLR410W-A, YML045W, YML039W, YML040W, YMR045C, YSF3, SNR10, YNL277W-A, YNL284C-A, VMA9, YNL284C-B, SNR18, YNL054W-A, KSH1, YOL103W-B,
YOL103W-A, YOR032W-A, YOR142W-B, YOR142W-A, SNR13, ITS1-1, YOR343W-B, YRF1-8, YPL257W-A, YPL257W-B, YPR158C-D, SNR191, LSR1, YPR137C-B, YPR137C-A, YPR158C-C, YPR158W-A, YBL005W-A, YBR012W-A, SNR128, YJL077W-B, 15S_RRNa, 21S_RRNa, SNR3, SNR30,
SNR31, SNR32, SNR33, SNR34, SNR35, SNR36, SNR37, SNR39, SNR39B, SNR4, SNR40, SNR41, SNR42, SNR43, SNR44, SNR45, SNR46, SNR48, SNR49, SNR5, SNR50, SNR51, SNR54, SNR55, SNR56,
SNR57, SNR59, SNR6, SNR61, SNR62, SNR63, SNR64, SNR66, SNR67, SNR68, SNR7-L, SNR7-S, SNR70, SNR72, SNR73, SNR74, SNR75, SNR76, SNR77, SNR78, SNR8, SNR9, SUF9, SUP61, YBR012W-B,
YCL020W, YDR210C-D, YDR210W-B, YDR261C-D, YDR261W-A, YDR261W-B, YFL002W-B, YGR161W-A, YGR161W-B, YHR214C-B, YHR214C-C, YJR029W, YLR410W-B, YML045W-A, YMR046C, YMR050C, YMR051C, YNL054W-B, YOR192C-B, YPR158W-B, YNCN0008C, YNCG0011W, YNCI0007C, YNCG0029C, YNCG0008W,
YNCP0019W, YNCF0009C, YNCO0008W, SUP16, YNCK0010W, RPR1, SCR1, SRG1, YBL100W-A, ADF1, YLR157W-D, YLR157W-E, SNR85, PWR1, FMP49, RDN5-1, YER145C-A, DPC13, YGL194C-A, DPM2, YJL077W-A, MIN9, YLR146W-A, YPR170W-B, RDN58-1,
RDN5-2, RDN5-3, RDN5-4, RDN5-5, RDN18-1, RDN25-1, YJR107C-A

RNA-seq analysis - WT vs TF Deletion (indirect evidence; Shin 2021, PMID 33842449). Strain SR7. Condition: A colony of yeast cells was pre-cultured in 5 mL YPD for 24 h at 30°C and 250 rpm. The culture containing 25 or 2.5 mg cells  was centrifuged at 15,000 rpm for 1 min at 4°C. The cells were resuspended in 50 mL YPD (40 g/L glucose) in a 250 mL Erlenmeyer flask. RNA was extracted from exponentially growing 0.5 mg cells. Transcription factor gene deletion. Genes negatively regulated (2007):
YAL065C, TDA8, YAL064W, FLO9, NHP6B, YBR090C, TIM12, PHO3, PBY1, YMC2, SND3, CMD1, YSA1, TEF2, CBP6, GRS1, VMA2, YBR137W, IRA1, BMT2, MAK5, SUP45, ADH5, RPB5, CNS1,
AMN1, TOS1, YSY6, SEC66, UMP1, EHT1, RPS6B, GDT1, RPS9B, RPL21A, AIM4, PGI1, DER1, MCM7, KTR3, DUR12, YBR209W, PYC2, YBR220C, PDB1, DAD3, AAG1, YBR242W, ISW1, ENP1,
HIS7, ARO4, TRS20, RCF3, TAE1, SHM1, TSC10, REI1, MRPL37, RIF1, SSH1, HMLALPHA1, KRR1, FYV5, MIC10, PEX34, KAR4, SPB1, APA1, KTA1, PDI1, GID7, SRO9, HIS4, BIK1,
FRM2, AGP1, KCC4, YCL021W-A, LEU2, BUD3, GBP2, ILV6, YCL002C, RER1, YCL001W-A, CDC10, MRPL32, RVS161, PGK1, CTO1, SRD1, MAK31, HSP30, YCR022C, PMP1, RIM1, RPS14A, ELO2, MATALPHA1,
YCR041W, IMG1, BUD23, ACL1, THR4, PWP2, YIH1, TAH1, BUD31, IMG2, RSA4, CSM1, YCR087C-A, YCR090C, CDC39, GIT1, AAD3, YDL241W, PHO13, SSB1, HO, DTD1, NOP6, NHP2, TRM8,
GGC1, ARF1, RPL35A, VMA1, RPL41A, INH1, PCL9, DLD2, GLT1, NRP1, FAP7, CDC36, MSH5, SAS10, RPC53, NOP14, COP1, CCT4, RPO21, ARF2, RPL35B, RPL41B, RPP1B, YDL129W, CDC48,
HNT1, EXP1, YFH1, CYK3, TRM3, RRP42, QRI7, GET3, BUG1, PMT1, SRP14, YDL086W, YDL085C-A, SUB2, RPS16B, RPL13A, RPP1A, THI3, RPL31A, BDF2, COX9, IDP1, SYO1, RPS29B, TSR1,
USO1, PSA1, PBP4, SLC1, LHP1, KNH1, STP4, SIR2, NAT1, PRM7, BSC1, PUS9, SLM3, DBP10, NOP1, YDL012C, APC11, RPT2, ATP16, YRB1, TRP1, RPL4B, DAD1, DAS2, FAL1,
SES1, RPS11A, NSI1, MRH1, ARO3, KRS1, HEM13, RPC11, TPI1, PST1, MAK21, RPS13, RTR2, OCA6, DOS2, PAA1, TFB5, RRP8, SSS1, RRP1, RLI1, UBC13, GRX3, ARX1, ARP10,
ALT2, TRM1, ARO1, MTC5, MRX16, RUB1, MTQ2, MKC7, KGD2, RPA14, YDR157W, HOM2, ACL4, SEC1, TRM82, TAF10, SEC7, SUP35, HMO1, UBC1, PLP1, CCT6, RVB1, GCD6, TCP1,
UPC2, ADK1, RTN1, LYS4, AMD2, TRS23, BTT1, HSP78, SWM1, CIA1, YDR274C, PMP3, SRP101, MHR1, SUR2, ATP5, BFR2, PRO1, RSC3, CPR5, SRB7, SSF2, RAD34, YFT2, ASP1,
MRPL35, TIM11, UTP4, SKP1, MRPS28, FCF1, YDR341C, YDR344C, HXT3, SVF1, PAL1, YPS7, YPQ2, TRR1, CNL1, EAF1, BCP1, ESC2, SEM1, ESF1, KEI1, VPS74, BCS1, ATP17, LSM6,
RPP2B, ATO3, EFT2, UBA2, RPT3, SXM1, NCB2, UTP5, HPT1, URH1, ADE8, STE14, DFM1, RRP17, YDR415C, RPL12B, HKR1, DYN2, BNA7, TIF35, NPL3, YDR444W, RPS17B, UTP6, RPS18A,
YHP1, GUK1, TOM1, RMT2, SDC1, RPL27B, TRS31, YDR476C, SNM1, CWC21, RIB3, IZH1, MZM1, PUF6, ITR1, RPL37B, SMT3, SDH7, YDR514C, FPR2, SPS1, YRF1-1, YEL077C, YEL073C, HPA3,
SOM1, PCM1, POL5, RPL12A, GLY1, IES6, UTR2, RAD23, UTR5, MTC7, SPF1, BUD16, VMA3, SNU13, URA3, TIM9, PMP2, GTT3, GCN4, GIM4, WBP1, IRC22, MNN1, NOP16, PMI40,
FMP52, NUG1, TMA20, NTF2, YER010C, BUD25, SPC25, SBH2, PRO3, GCD11, CHO1, SMB1, CHZ1, YPT31, YER034W, ARB1, SAH1, ERG28, CAJ1, TPA1, HOM3, HIS1, FCY2, RPL34A, HMF1,
FCY21, CEM1, ARG56, TDA2, RPS24A, YOS1, SER3, UTP7, GET2, ILV1, SBH1, DOT6, PTC2, PUP3, PRS2, UBC6, RPS8B, RTT105, KAP123, LSM4, RPL23B, SCS2, NSA2, LCP5, RPS26B,
PMD1, YER137C, LSM5, YER152C, OXA1, BEM2, MYG1, BUR6, CHD1, PAB1, DNF1, RAD3, BRR2, BMH1, YER187W, YRF1-2, DDI3, SNZ3, DAK2, SEC53, OTU1, ACT1, YPT1, TUB2, RPL22B,
HAC1, CAF16, FRS2, LPD1, SMX2, WWM1, SEC4, VTC2, SPB4, DEG1, LOC1, RPN11, GCN20, AIP5, YFR018C, HIS2, SMC2, RPL2A, RRT5, RPL29, RSC8, DUG1, BNA6, YFR054C, MNT2,
FZF1, GUS1, RTF1, MTO1, ADE57, EMC4, OST5, MTC3, VRG4, NIF3, BOL2, YPT32, YGL204C, ARO8, EMP24, GCN1, COX13, RPS26A, COX4, XRN1, ROK1, SUA5, PMR1, ARO2, RPL9A,
MRF1, SEC27, RPL1B, SNT2, SCS3, RPS2, PRP43, CDC20, NSA1, YGL108C, MLC1, ARC1, RPL28, SEH1, LSG1, SRM1, TOS8, NUP145, MF(ALPHA)2, YGL088W, MMS2, LCL3, KXD1, DBP3, HNM1,
RPL7A, RPB9, MNP1, PUS2, OLE1, RPT6, ALG13, HEM2, HOP2, RPL24A, RPL30, CGR1, SCW11, TRP5, ALK1, GET1, CKB1, KAP122, ERG4, SCL1, PMA1, ERG26, EFM5, TFG2, ECT1,
MSB2, YGR017W, YGR018C, VMA7, RPS25A, ERV1, POP6, RPL26B, ACB1, BUD9, SCM4, ERG25, ADE6, SPT4, MRPL25, PAC10, SLX9, TOM20, RPL11B, VAS1, RRP46, TPC1, ASK10, NOP7, VMA21,
VOA1, RPS23A, PPT1, ASN2, UTP8, PRE9, TPO2, ENP2, RPL24B, PTI1, MTR3, NSR1, TIF4631, GTR2, PUS6, YIP1, RBG2, ERG1, ATF2, TIM13, TYS1, HGH1, CRH1, HIP1, TDH3,
PDX1, ELP2, PCT1, YCH1, ADE3, CIR1, SER2, SLI1, RPS0A, RSM27, CCH1, TOS2, YHB1, PFK1, SDA1, PUP2, ENO1, BUD32, MES1, FOL2, EFG1, YGR273C, RTT102, RNH70, SCW4,
PXR1, BGL2, UPA1, ZUO1, YRF1-3, YHL050C, EFM1, SBP1, RPL8A, SNF6, DUR3, RPS20, PRS3, STE20, SHU1, YHL005C, LAG1, RPL14B, QCR10, TCD1, GPA1, TIM10, ERG11, RPL27A, ARD1,
DED81, YHR020W, RPS27B, MAS2, THR1, VMA16, VMA10, BCD1, SRB2, NCP1, INM1, FSH1, COX6, CIC1, CPR2, FYV4, VMA22, RPP1, PAN5, SSZ1, RRP3, SSF1, HTD2, DYS1, RRP4,
TRM5, ERG7, NOP10, PTC7, LRP1, STE12, IPI1, RPF1, GAR1, AHT1, TRA1, GEP4, KIC1, CDC12, TOM71, LSM12, NDT80, FUR1, NSG1, RPL42B, CRP1, MRPL6, IMP3, SPO12, MPC2,
PRP8, DBP8, NMD3, ENO2, CTR2, OYE2, GND1, SSP1, KOG1, CTF8, EGD2, UTP9, RIX1, RPN10, RPS4B, BAT1, FLO5, IMD2, YHR219W, AIM20, UBP7, MCM10, RPL40A, PAN6, CCT2,
FLX1, RPL16A, RRT14, STH1, QDR2, QDR1, NUP159, POR2, HOS4, HPM1, DPH1, BMT5, LYS12, UTP25, AIR1, THS1, SEC28, SPO22, RPS24B, FIS1, EFM4, RPL34B, CBR1, GVP36, APQ12,
TED1, PRM2, EMC5, YKE4, RPB3, FAF1, RPL2B, SNL1, MNT3, PDR11, URM1, BET1, PAN1, SQT1, MRS1, SEC11, MND2, YVH1, NRE1, YJL218W, REE1, IMA5, NUC1, LAA1, PRP21,
ACO2, UBP12, RPS14B, RPS22A, RPL39, PFD1, RPL17B, ASG7, ERG20, HAL5, HSP150, CIS3, FAR1, SNA3, RPA34, SFH5, TIM17, TIF2, RPS21B, MRS3, URA2, TRK1, GCD14, LSM1, MTC1,
ALB1, RPE1, CCT7, UTP10, PAM16, CHS6, SAP185, PHS1, APS3, CCT3, NOP9, CCT8, MPP10, SAG1, SUI2, TDH2, SPC1, TMA22, ILV3, ESS1, RBH2, CPR7, PET191, URB2, NUP85,
SSC1, CYC1, UTR1, OSM1, CDC8, MNN14, RPA12, CCT5, TOR1, YAE1, RFC2, HAM1, LIA1, NPA3, OPI3, MOG1, HOC1, CDC11, MIR1, AIM24, TMH11, STE18, EMC2, BIR1, BUD4,
RPL43B, SFC1, JJJ3, URA8, ADO1, ABM1, CPA2, NNF1, TDA4, ILM1, ATP2, IBA57, RPS5, YJR124C, RSF2, EFM3, NMD5, XPT1, MCM22, TIM8, HOM6, HIR3, IPA1, PMT4, MGM101,
RPS4A, HMS2, URA1, OXP1, SAC1, TRP3, EMC3, LOS1, TOR2, PEX1, YKT6, ACP1, DPH2, ASH1, SPE1, LOT5, FAS1, PRS1, RPL17A, STE3, SNU114, EBP2, MRPL38, TPK3, PIR1,
ELF1, RCN1, RPS27A, SRP102, RPT1, RPC25, LTV1, MRPL31, CMC1, PMU1, SRP21, VPH2, KTI12, UTP11, CWP2, MDH1, HOT13, RRP14, TEF4, VMA5, DHR2, OSI1, YKL069W, MNR2, FBA1,
TMA19, DEF1, MDM35, SFK1, CSE4, YKL033W-A, MAE1, TCD2, URA6, CDC16, MAK11, RAM2, MFI2, HCS1, ATP7, URB1, MRT4, SFT1, RPL14A, MRP17, DID4, PRY2, YKR018C, RQT4, RPC37,
GCN3, SPO14, YKR041W, UTH1, SHB17, UIP5, NAP1, YSR3, DYN1, TRM2, RPS21A, TIF1, PAM17, AIM29, MTD1, RPF2, HBS1, MRPL20, TVP38, SRP40, RPL40B, YLL067C, YLL066C, COF1, YBT1,
RPL8B, ATG10, RIX7, TPO1, SSA2, HIF1, COX19, DPS1, EMC6, COX17, DRS1, NOC3, CMS1, PAM18, RLP24, MEU1, IRC25, SDO1, RPL15A, COX12, AFB1, TRX1, PDC1, RPS0B, EMA19,
FCF2, ERG3, SHM2, REX2, FRS1, RPL22A, SND2, SPC3, FYV7, RFU1, BUD20, RPL10, FMP25, EMP70, SMC4, CSF1, MIM2, ERG27, SEN2, REA1, CCW12, HOG1, YLR126C, DIP2, ZRT2,
CKI1, DPH6, RMP1, SPE4, SMD3, STM1, ACS2, ASP3-1, YLR156W, ASP3-2, ASP3-3, YLR159W, ASP3-4, YLR161W, RPS31, UPS2, APS1, DPH5, CBF5, YLR179C, RPL37A, EMG1, SKG3, HCR1, NCW2,
NMT1, PWP1, NOP56, PBA1, YKE2, QRI5, PNP1, RSA3, UTP13, CDC42, BNA5, YLR236C, THI7, ARV1, GPN3, MAP1, YEF3, CQD2, YLR257W, VPS63, YPT6, TMA7, RPS28B, SEC22, CMG1,
DBP9, YLR278C, RSO55, NNT1, YLR287C, RPS30A, SEC72, GSP1, ATP14, HRI1, STT4, UBC12, SFH1, RPL38, RPS25B, NUP2, SGD1, RPP0, SPO77, FKS1, GAS2, RPL26A, KAP95, DIC1, ORM2,
NIT3, TAL1, ILV5, ADE13, YLR363W-A, RPS22B, ELO3, FBP1, CSR1, IKI3, RPS29A, CCW14, COX8, AFG2, DUS3, RPL31B, UTP21, CTR3, BER1, INA1, PUN1, CDC73, YLR419W, URA4, CRN1,
SEN1, IMD3, TSR2, LSM3, RPS1A, VMA6, RPL6B, FPR4, LEU3, YRF1-4, YRF1-5, YML133C, ERO1, ERG13, PGA3, COQ5, YML108W, URA5, SEC65, CUE4, TAF13, YML096W, GIM5, UTP14, TUB1,
ATP18, CFF1, CPR3, HMG1, FPR3, RPL6A, ERV41, RPS1B, IMD4, SPC2, SUR7, CGI121, RPS18B, RPS17A, APT1, TRM9, ERV25, SPT5, ERG6, CDC5, PLB2, YMR007W, CLU1, BUD22, ERG5,
SOK2, FMS1, CSI1, TAP42, ERB1, BUB2, SEN15, IRC21, SDD2, SEC14, ADH3, YTA12, UTP15, SNO1, SNZ1, YMR099C, ILV2, MED11, ASC1, ADE17, RPL15B, PKR1, STO1, ECM16, DPI35,
RRB1, GAT2, CIN4, RPL13B, RPS16A, TIF34, RIM13, MRPS8, CEP3, HSC82, RPL36A, ERG2, ERG12, DML1, GAS3, GUA1, FSH2, MRPL44, RRP5, RPS10B, TRI1, RNH1, RNA1, TAF9, DFG5,
RNT1, YHM2, RPL20A, ZRC1, COA6, FAA4, YMR254C, COX7, TRM732, TIF11, CUE1, PPA2, TMA23, DSK2, MRPL33, ABZ2, HAS1, GOT1, LIP1, ADE4, ATM1, ADH2, SCW10, GAS1, PSE1,
NIP1, UPA2, ELP6, PRE5, DIA1, YMR316C-A, YMR317W, ADH6, FET4, YMR321C, YRF1-6, DDI2, RPD3, EGT2, FIG4, PHA2, KRI1, RPS19B, RPL18B, PUS4, CUS2, HCH1, ERG24, LYP1, PIK1,
POL2, ATX1, FOL1, GIS2, NRD1, MPA43, RPA49, CRS1, VPS75, SUI1, YNL234W, CSL4, JJJ1, SSU72, ADE12, SSB2, RIO2, YNL190W, KAR1, UBP10, IPI3, PBR1, RHO5, RPS3, NOP13,
PSD1, FMP41, RIA1, RPL42A, YGP1, GIM3, RPC31, PGA2, ALF1, LSM7, AAH1, YNL140C, THO2, EAF7, FPR1, KRE33, NRK1, NAF1, NMA111, MRP35, NCS2, RPC19, DBP2, CYB5, NOP15,
YNL108C, OCA1, RPS7B, NST1, TCB2, SNN1, SWS2, TPM1, IMP4, MSK1, LAT1, RPL16B, RPL9B, SUN4, YDJ1, GCD10, NOP2, ARP5, YNL058C, OCA2, POR1, COX5A, YIP3, YNL040W, IDH1,
NCE103, BCL1, KTR5, SAM50, EFM6, RCM1, HDA1, PUB1, SPO1, PYP1, ASI3, HRB1, RLP7, DOM34, RPC34, NRM1, CSE2, SMM1, ACC1, TIM23, RCF2, ARE2, MPP6, SSK2, HUB1,
MRPS12, COQ2, MVD1, TRM112, LYS9, BRE5, NOG2, ESF2, HOL1, YNR064C, YNR066C, DSE4, COS10, FRE7, PSF3, NOP8, RRP40, CDC33, RPL25, MDH2, TRM13, TRM11, SMF1, RPS19A, RPL18A,
PTH4, MDY2, ZEO1, INO4, NDJ1, ITR2, IZH4, SDD3, WRS1, TRM10, YPQ1, ADH1, IRA2, ATP19, BRX1, YOL075C, NBA1, MET22, PRS5, GPD2, ARG1, NOP12, RPS15, RPP2A, MDM38,
TSR4, YOL014W, RCL1, COQ10, RPB11, IZH2, RRP6, ALG6, UTP23, TSR3, SGT2, TIR4, SFM1, CIN5, YOR029W, TOM6, DBP5, STD1, RAT1, ETT1, NOB1, SLD7, CKA2, RPL3, VAM10,
WHI5, TMA46, RKI1, RPS7A, RAS1, OST2, LEU9, YOR111W, RPO31, RTC5, RIO1, LEO1, YOR131C, EFT1, BAG7, SFL1, THI80, PNO1, PUP1, SME1, DDP1, SEY1, RPS28A, MED4, HEM15,
RPS30B, SER1, MSB1, ULS1, MRM1, HIS3, NOC2, RET1, NPT1, RPB10, STE4, RPB8, MGE1, RPL33B, DFR1, HES1, ABP140, MET7, PUS7, TUM1, TMA16, NAT5, SEC63, CDC31, HNT3,
RPT4, GCD1, RBL2, YOR268C, FSF1, YTM1, MOD5, CAF20, HEM4, PLP2, RDL2, RRP36, RPS10A, RRS1, YOR296W, TIM18, RAX1, CPA1, RRG7, SNU66, NOP58, RPL20B, SFG1, GNT1, PRO2,
MYO2, VMA4, ALA1, RPA43, RPA190, YOR342C, TYE7, REV1, PRT1, PRE10, RPS12, MRS6, GDH1, YRF1-7, SAM4, ATP15, DIM1, KEL3, FUM1, YAH1, RPL36B, RBD2, YPL245W, HUT1, SRP68,
YAR1, SUI3, RVB2, VMA11, NSL1, SSO1, FAS2, NEW1, RPL1A, SAR1, BMS1, PUS1, NIP7, SRP72, TYW1, RPL7B, NAB3, MF(ALPHA)1, RTT10, CBC2, SPT14, DAP1, SET6, CDC60, AIM44,
TGS1, NOP53, POC4, RPL33A, RPL5, SPO19, NAN1, IDI1, SSE1, INA17, MGR2, SEC62, NOG1, SSU1, RPS6A, ELP3, SEC16, SEN54, RPS9A, RPL21B, ATP4, HTC1, TIM50, CAM1, ELC1,
NOP4, EGD1, YFS1, SVL3, PHO85, ERG10, SMA1, SKS1, RMI1, ECM23, CIP1, MRPS16, RRP12, RET3, RQC2, AIM45, HAA1, SUT2, RPA135, MRX21, TIF6, ATP20, HTS1, GLN1, VMA13,
ERV2, TIF5, RPL43A, MAK3, NHP6A, YPR053C, YMC1, FCY1, YPR063C, YPR064W, SPE3, LTP1, TKL1, TEF1, DIB1, SRP54, ASR1, MRPL51, RPL11A, PRE2, RPC40, MRD1, PIS1, ALE2, RRG8,
HOB2, MRI1, CLB2, CTR1, RPS23B, MEP3, RRP15, NOC4, YPR147C, TPO3, TIF3, RHO1, MRP2, JIP5, YPR172W, VPS4, SMX3, DPM1, RPO26, RPC82, OPT2, YPR195C, COX1, AI1, AI2,
AI3, AI4, AI5_ALPHA, SNR81, SNR82, SNR83, SNR84, SNR86, OLI1, BDH1, ECM1, CNE1, BOL3, BOL1, GCV3, ERV46, CYC3, CDC19, RBG1, FUN12, POP5, MAK16, PMT2, FUN26, ATS1,
FUN14, ERP2, EFB1, ERP1, ADE1, PRM9, MST28, FLO1, YBL113C, MIX23, ATP1, BNA4, RPL32, SCS22, MAP2, TEL1, RPL23A, ALG3, ILS1, RPS8A, PRS4, SEF1, CMC2, IAI11, PTH2,
PTC3, YBL055C, TOD6, SAS3, COR1, PRE7, URA7, APL3, HEK2, YBL029C-A, YBL029W, YBL028C, RPL19B, LSM2, NCL1, MCM2, POP8, PEP1, FUS3, SCT1, LDB7, UTP20, HTA2, RER2, IPP1,
